Cel (MGI:MGI:88374)
GO-CAM causal activity model. Organism: Mus musculus.

Annotated activities:
- Cel acts causally upstream of or within ceramide catabolic process [PMID 11733511]